T 0070907
Oryctolagus cuniculus, Comparative Toxicogenomics Database, MeSH C458508

T 0070907 results in increased activity of protein:
- PTGS2 (PMID 23365414)
